Comprehensive analysis of the genomic, proteomic, and metabolic differences between the mutant strain D184 and wild‐type S
Systematic Engineering of Proteases in Saccharopolyspora Spinosa Reveals Synergistic Enhancement of Spinosad Biosynthesis via Substrate Flux Optimization. Duo Jin, et al. Adv Sci (Weinh). 2026 Apr;13(20). PMC13067860, F2

Comprehensive analysis of the genomic, proteomic, and metabolic differences between the mutant strain D184 and wild‐type S. spinosa. (a) Genomic comparison of D184 and wild‐type S. spinosa, highlighting mutation sites related to spinosad biosynthesis pathways based on SNPs analysis. Circles represent individual genes, with circle size proportional to the number of mutations identified in each gene. (b) EggNOG statistical analysis of D184 and wild‐type S. spinosa in YHM after 4 days of fermentation. (c) KEGG functional enrichment analysis of D184 and wild‐type S. spinosa in YHM after 4 days of fermentation. (d) Metabolic network diagram of spinosad biosynthesis based on quantitative proteomics and metabolomics data for D184 and S. spinosa. In the proteomics analysis, red triangles indicate upregulated proteins in D184 compared to S. spinosa, while green triangles represent downregulated proteins. In the glucose metabolism analysis, red pentagons indicate elevated levels of intermediate metabolites in D184 compared to S. spinosa, and green pentagons indicate reduced levels. In the amino acid metabolism analysis, red upward arrows represent increased amino acid levels in D184, and green downward arrows indicate decreased amino acid levels in D184. Differential proteins and metabolites were defined as upregulated (FC ≥ 1.5, p< 0.05) or downregulated (FC ≤ 0.67, p< 0.05)

Text mining of the figure suggests these Homo sapiens genes: FADD, ACD, DLD, IVD
